EC 1.5.99.4: nicotine dehydrogenase (BRENDA)
Synonyms: 6-hydroxy-D-nicotine oxidase, 6-hydroxy-L-nicotine oxidase, D-nicotine oxidase, NDH, nicotine dehydrogenase, nicotine oxidase, nicotinic acid hydroxylase
MetaCyc pathways: nicotinate degradation II; nicotine degradation I (pyridine pathway); nicotine degradation III (VPP pathway)
KEGG pathways: Microbial metabolism in diverse environments; Nicotinate and nicotinamide metabolism

Nagel, M.; Koenig, K.; Andreesen, J.R. Bactopterin as component of eubacterial dehydrogenases involved in hydroxylation reactions initiating the degradation of nicotine, nicotinate, and 2-furancarboxylate (1989), FEMS Microbiol. Lett., 60, 323-326.
Organisms: Pseudarthrobacter oxydans
Protein: P-34 DSM 419
Substrates and products: nicotine + acceptor + H2O -> 6-hydroxynicotine + reduced acceptor (molybdate is required)
Cofactors: FAD (one mol per mol); pterin
Metals and ions: Fe2+ (four iron groups per mol); Molybdenum (one molecule per mol); two labile sulfur groups per mol
Purification: ammonium sulfate precipitation, ion-exchange, gel filtration

Schenk, S.; Hoelz, A.; Krauss, B.; Decker, K. Gene structures and properties of enzymes of the plasmid-encoded nicotine catabolism of Arthrobacter nicotinovorans (1998), J. Mol. Biol., 284, 1323-1339.
Organisms: Paenarthrobacter nicotinovorans
Protein: DSM 420, formerly Arthrobacter oxidans
Natural substrates and products: DL-nicotine + ? -> 6-hydroxynicotine + ? (first enzyme in nicotine pathway)
Cofactors: flavoprotein
Metals and ions: Molybdenum (enzyme synthesis responds to the presence of this metal ion); Tungsten (enzyme synthesis responds to the presence of this metal ion)
Molecular weight: 290000 Da (native gel electrophoresis)

Grether-Beck, S.; Igloi, G.L.; Pust, S.; Schilz, E.; Decker, K.; Brandsch, R. Structural analysis and molybdenum-dependent expression of the pAO1-encoded nicotine dehydrogenase genes of Arthrobacter nicotinovorans (1994), Mol. Microbiol., 13, 929-936.
Organisms: Paenarthrobacter nicotinovorans
Protein: 6-hlno (Q93NH4) (encoded on megaplasmid pAO1)
Cofactors: FAD (subunit A binds FAD); iron-sulfur centre (subunit B carries an iron-sulfur cluster)
Metals and ions: Iron (subunit B carries an iron-sulfur cluster); Molybdenum (subunit C contains a molybdopterin-binding domain)
Inhibitors (-): Tungsten (inhibitory to enzyme activity, does not inhibit enzyme synthesis)
Expression: up-regulated (expression of all subunits requires the presence of nicotine and molybdenum in the culture medium)
Localisation: membrane (present both as soluble and membrane-associated form); soluble (present both as soluble and membrane-associated form)
Subunits: x * 30011, subunit A, x * 14924, subunit B, x * 87677, subunit C, calculated
Molecular weight: 14924 Da (x * 30011, subunit A, x * 14924, subunit B, x * 87677, subunit C, calculated); 30011 Da (x * 30011, subunit A, x * 14924, subunit B, x * 87677, subunit C, calculated); 87677 Da (x * 30011, subunit A, x * 14924, subunit B, x * 87677, subunit C, calculated)
Names used: NDH

Decker, K.; Bleeg, H. Induction and purification of stereospecific nicotine oxidizing enzymes from Arthrobacter oxidans (1965), Biochim. Biophys. Acta, 105, 313-324.
Organisms: Pseudarthrobacter oxydans
Natural substrates and products: nicotine + acceptor + H2O -> 6-hydroxynicotine + reduced acceptor (first enzyme in the nicotine degradation pathway)
Substrates and products: nicotine + acceptor + H2O -> 6-hydroxynicotine + reduced acceptor (non-stereospecific enzyme if grown on L-nicotine, assayed with 2,6-dichlorophenolindophenol)
Inhibitors (-): not inhibited by any intermediates
Specific activity: 0.119 units per mg protein, unit is defined as the amount causing a decrease in absorbancy at 578 nm of 0.001 per min
pH optimum: 6.8 (assay at)
Temperature optimum: 25 °C (assay at)
Purification: protamine sulfate and ammonium sulfate precipitation, gel filtration, ion-exchange

Freudenberg, W.; Koenig, K.; Andreesen, J.R. Nicotine dehydrogenase from Arthrobacter oxidans: A molybdenum-containing hydroxylase (1988), FEMS Microbiol. Lett., 52, 13-18.
Organisms: Pseudarthrobacter oxydans
Protein: P-34 DSM 419
Natural substrates and products: nicotine + acceptor + H2O -> 6-hydroxynicotine + reduced acceptor (first enzyme in the nicotine degradation pathway)
Substrates and products: nicotine + acceptor + H2O -> 6-hydroxynicotine + reduced acceptor (preferentially 2,6-dichlorophenolindophenol used as electron acceptor); nicotine + acceptor + H2O -> 6-hydroxynicotine + reduced acceptor (molybdate is required)
Cofactors: FAD (one mol per mol); FAD (not covalently bound); molybdo-iron-sulfur-flavoprotein; pterin (part of molybdenum cofactor)
Metals and ions: Fe2+ (four iron groups per mol); Molybdenum (one molecule per mol); two labile sulfur groups per mol
Specific activity: 28.3 µmol/min/mg
Subunits: trimer (1 * 82000 + 1 * 30000 + 1 * 15100, SDS-PAGE)
Molecular weight: 15100 Da (1 * 82000 + 1 * 30000 + 1 * 15100, SDS-PAGE); 30000 Da (1 * 82000 + 1 * 30000 + 1 * 15100, SDS-PAGE); 82000 Da (1 * 82000 + 1 * 30000 + 1 * 15100, SDS-PAGE); 120000 Da (gel filtration)
pH optimum: 7.5 (assay at)
Temperature optimum: 37 °C (assay at)
Purification: ammonium sulfate precipitation, ion-exchange, gel filtration; hydroxylapatite column

Hochstein, L.L.; Dalton, B.P. The purification and properties of nicotine oxidase (1967), Biochim. Biophys. Acta, 139, 56-68.
Organisms: Pseudarthrobacter oxydans
Protein: P-34 DSM 419
Substrates and products: (S)-nicotine + 2,6-dichlorophenolindophenol + H2O <=> (S)-6-hydroxynicotine + reduced 2,6-dichlorophenolindophenol; (S)-nicotine + brilliant cresyl blue + H2O <=> (S)-6-hydroxynicotine + reduced brilliant cresyl blue; (S)-nicotine + menadione + H2O <=> (S)-6-hydroxynicotine + menadiol; (S)-nicotine + methylene blue + H2O <=> (S)-6-hydroxynicotine + reduced methylene blue; (S)-nicotine + vitamin K5 + H2O <=> (S)-6-hydroxynicotine + reduced vitamin K5; anabasine + acceptor + H2O -> 6-hydroxyanabasine + reduced acceptor; myosmine + acceptor + H2O -> ? + reduced acceptor; nicotine + acceptor + H2O -> 6-hydroxynicotine + reduced acceptor (brilliant cresyl blue, methylene blue, 5-hydroxy-1,4-naphthoquinone, 2,6-dichlorophenolindophenol, menadione and vitamin K5 used as electron acceptors); nicotine-N-oxide + acceptor + H2O -> 6-hydroxynicotine-N-oxide + reduced acceptor; nicotinic acid + acceptor + H2O -> 6-hydroxynicotinic acid + reduced acceptor; nornicotine + acceptor + H2O -> 6-hydroxynornicotine + reduced acceptor
Cofactors: FAD (partially protects the enzyme); FMN (metalloflavoprotein, protects enzyme against inhibition by acriflavine); metalloflavoprotein
Metals and ions: Cu2+ (inhibitory)
Inhibitors (-): 1,10-phenanthroline (47% inhibition at 2 mM); 2,2'-dipyridyl (27% inhibition at 2 mM); Acriflavine (64% inhibition at 1 mM); brilliant cresyl blue (concentration over 0.2 mM); Cu2+; cyanide (95% inhibition at 1 mM potassium cyanide); Hg2+ (96% inhibition at 0.1 mM); iodoacetamide (23% inhibition at 10 mM); riboflavin 5'-phosphate protects enzyme against acriflavine inhibition, FMN protects enzyme against acriflavine inhibition, FAD only partially effective, glutathione protects against p-chloromercuriphenylsulfonic inhibition; p-chloromercuriphenylsulfonic acid (62% inhibition at 1 mM); Quinacrine (49% inhibition at 0.1 mM)
KM: 0.008 mM for brilliant cresyl blue; 0.027 mM for methylene blue; 0.037 mM for Nicotine; 0.49 mM for menadione; 1 mM for vitamin K5; 1.24 mM for 2,6-dichlorophenolindophenol
Specific activity: 29.2 µmol/min/mg
pH optimum: 7.6-8.2 (sodium diphosphate buffer); 7.9 (assay at); 8.6-9 (Tris chloride or Tris phosphate buffer)
Temperature optimum: 30 °C (assay at)
Storage: -19°C, 1 month, without thawing and refreezing, without loss of activity; -19°C, cells, 4 months, without loss of activity; 4°C, 2-3 days, no significant loss of activity
Purification: ammonium sulfate precipitation, heat denaturation, TEAE-cellulose chromatography

Williams, D.E.; Ding, X.; Coon, M.J. Rabbit nasal cytochrome P-450 NMa has high activity as a nicotine oxidase (1990), Biochem. Biophys. Res. Commun., 166, 945-952.
Organisms: Oryctolagus cuniculus
Protein: male, adult, New Zealand White
Substrates and products: (S)-nicotine + acceptor -> (S)-nicotine delta1',5'-iminium ion + reduced acceptor; (S)-nicotine + acceptor + H2O -> nornicotine + reduced acceptor + ?; (S)-nicotine + acceptor + H2O -> nicotine-N-oxide + reduced acceptor
Cofactors: cytochrome P450 (P-450 NMa monooxygenase); flavoprotein
KM: 0.035 mM for (S)-nicotine
kcat: 0.468 s-1 for (S)-nicotine (respiratory); 0.597 s-1 for (S)-nicotine (olfactory)
Specific activity: 0.0065 µmol/min/mg (respiratory microsomes); 0.0222 µmol/min/mg (olfactory microsomes)
Localisation: microsome (olfactory and respiratory)
Source tissue: nose
pH optimum: 7.5 (assay at)
Temperature optimum: 37 °C (assay at)

Nakayama, H.; Nakashima, T.; Kurogochi, Y. Heterogeneity of hepatic nicotine oxidase (1982), Biochim. Biophys. Acta, 715, 254-257.
Organisms: Rattus norvegicus
Protein: seven-week-old, male, Wistar
Substrates and products: nicotine + acceptor + H2O -> 6-hydroxynicotine + reduced acceptor
Cofactors: cytochrome P450 (small content to nicotine oxidation, cytochrome P-450-linked monooxygenase); NADPH
Specific activity: 0.000514-0.000888 µmol/min/mg (variation caused by pre-treatment with 3-methylcholanthrene, beta-naphthoflavone or phenobarbital)
Localisation: microsome
Source tissue: liver
pH optimum: 7.4 (assay at)
Temperature optimum: 37 °C (assay at)

Jones, M.V. Cytochrome c linked nicotinic acid hydroxylase in Pseudomonas ovalis chester (1973), FEBS Lett., 32, 321-324.
Organisms: Pseudomonas putida, Pseudomonas putida Chester
Protein: Chester [Pseudomonas putida, Pseudomonas putida Chester]
Substrates and products: nicotinic acid + acceptor + H2O -> 6-hydroxynicotinic acid + reduced acceptor (2,6-dichlorophenolindophenol used as electron acceptor) [Pseudomonas putida, Pseudomonas putida Chester]
Cofactors: cytochrome c [Pseudomonas putida]
Activators (+): EDTA (stimulates slightly) [Pseudomonas putida]
Inhibitors (-): 2,2'-dipyridyl (76% inhibition at 5 mM) [Pseudomonas putida]; 8-hydroxyquinoline (77% inhibition at 5 mM) [Pseudomonas putida]; Cu2+ (88% inhibition at 0.1 mM) [Pseudomonas putida]; hydroxylamine (22% inhibition at 5 mM) [Pseudomonas putida]; p-hydroxymercuribenzoate (92% inhibition at 1 mM) [Pseudomonas putida]
Specific activity: 1096 µmol/min/mg (reduction of 2,6-dichlorophenolindophenol) [Pseudomonas putida]
Storage: room temperature, EDTA prevents gradual loss of activity [Pseudomonas putida]
Names used: nicotinic acid hydroxylase [Pseudomonas putida]

Behrman, E.J.; Stanier, R.Y. The bacterial oxidation of nicotinic acid (1957), J. Biol. Chem., 228, 923-945.
Organisms: Pseudomonas fluorescens, Pseudomonas fluorescens N-9
Protein: N-9 [Pseudomonas fluorescens, Pseudomonas fluorescens N-9]
Substrates and products: nicotinic acid + acceptor + H2O -> 6-hydroxynicotinic acid + reduced acceptor (cytochrome-linked oxidation, hydroxylation) [Pseudomonas fluorescens, Pseudomonas fluorescens N-9]
Metals and ions: Fe2+ [Pseudomonas fluorescens]
Localisation: particle-bound (bound to particulate cellular fraction) [Pseudomonas fluorescens]
pH optimum: 6.8 (assay at) [Pseudomonas fluorescens]
Temperature optimum: 30 °C (assay at) [Pseudomonas fluorescens]

Igloi, G.L.; Brandsch, R. Sequence of the 165-kilobase catabolic plasmid pAO1 from Arthrobacter nicotinovorans and identification of a pAO1-dependent nicotine uptake system (2003), J. Bacteriol., 185, 1976-1986.
Organisms: Paenarthrobacter nicotinovorans
Protein: ndhM (Q59127), ndhS (Q59128), ndhL (Q59129) (ndhM (Q59127): 30 kDa; strain bearing the catabolic plasmid pAO1, gene 6hdno encodes the D-nicotine inducible and specific isozyme; ndhS (Q59128): small 17.8 kDa subunit; strain bearing the catabolic plasmid pAO1, gene 6hdno encodes the D-nicotine inducible and specific isozyme; ndhL (Q59129): 87.7 kDa; strain bearing the catabolic plasmid pAO1, gene 6hdno encodes the D-nicotine inducible and specific isozyme)
Natural substrates and products: (R)-nicotine + acceptor + H2O -> (R)-6-hydroxynicotine + reduced acceptor; organism can grow on L-nicotine since it is converted to D-nicotine by a racemase
Cofactors: molybdenum dinucleotide cofactor
KM: Km of (S)-nicotine uptake is 0.0056 mM
Source tissue: culture condition:citrate-grown cell
Cloning: gene 6hdno of pAO1, DNA and amino acid sequence determination and analysis, sequence comparisons, genetic organization
Names used: 6-hydroxy-D-nicotine oxidase

Sandu, C.; Chiribau, C.B.; Brandsch, R. Characterization of HdnoR, the transcriptional repressor of the 6-hydroxy-D-nicotine oxidase gene of Arthrobacter nicotinovorans pAO1, and its DNA-binding activity in response to L- and D-nicotine Derivatives (2003), J. Biol. Chem., 278, 51307-51315.
Organisms: Paenarthrobacter nicotinovorans
Protein: ndhM (Q59127), ndhS (Q59128), ndhL (Q59129) (ndhM (Q59127): 30 kDa; strain bearing the catabolic plasmid pAO1, 2 stereospecific isozymes, gene 6hdno encodes the D-nicotine inducible and specific isozyme, gene 6hlno encodes the L-nicotine inducible and specific isozyme; ndhS (Q59128): small 17.8 kDa subunit; strain bearing the catabolic plasmid pAO1, 2 stereospecific isozymes, gene 6hdno encodes the D-nicotine inducible and specific isozyme, gene 6hlno encodes the L-nicotine inducible and specific isozyme; ndhL (Q59129): 87.7 kDa; strain bearing the catabolic plasmid pAO1, 2 stereospecific isozymes, gene 6hdno encodes the D-nicotine inducible and specific isozyme, gene 6hlno encodes the L-nicotine inducible and specific isozyme)
Natural substrates and products: D-nicotine + acceptor + H2O -> (R)-6-hydroxynicotine + reduced acceptor (isozyme specific for the D-isomer); L-nicotine + acceptor + H2O -> (S)-6-hydroxynicotine + reduced acceptor (isozyme strictly specific for the L-isomer); enzyme expression and activity is regulated by substrate and product level via transcription repressor HdnoR
Cofactors: FAD (both isozymes)
Inhibitors (-): gene repressor HdnoR binds to the 6hdno gene operator, Kd is 21 nM, and represses enzyme expression, repressor in induced by 6-hydroxy-D-nicotine and 6-hydroxy-L-nicotine in vitro and in vivo
Source tissue: culture condition:citrate-grown cell
Cloning: gene 6hdno of pAO1, DNA sequence analysis, genetic organization, primer extension analysis, transcriptional analysis, binding and regulatory role of repressor HdnoR, effector protein IR1 is involved, overview
Names used: 6-hydroxy-D-nicotine oxidase; 6-hydroxy-L-nicotine oxidase

Sachelaru, P.; Schiltz, E.; Brandsch, R. A functional mobA gene for molybdopterin cytosine dinucleotide cofactor biosynthesis is required for activity and holoenzyme assembly of the heterotrimeric nicotine dehydrogenases of Arthrobacter nicotinovorans (2006), Appl. Environ. Microbiol., 72, 5126-5131.
Organisms: Paenarthrobacter nicotinovorans
Cofactors: molybdopterin cytosine dinucleotide
Names used: NDH

Ganas, P.; Sachelaru, P.; Mihasan, M.; Igloi, G.L.; Brandsch, R. Two closely related pathways of nicotine catabolism in Arthrobacter nicotinovorans and Nocardioides sp. strain JS614 (2008), Arch. Microbiol., 189, 511-517.
Organisms: Nocardioides sp., Paenarthrobacter nicotinovorans, Nocardioides sp. JS614 / ATCC BAA-499
Protein: strain strain JS614 [Nocardioides sp.]; strain DSM 420 [Paenarthrobacter nicotinovorans]
Substrates and products: L-nicotine + acceptor + H2O -> (S)-6-hydroxynicotine + reduced acceptor [Nocardioides sp., Paenarthrobacter nicotinovorans, Nocardioides sp. JS614 / ATCC BAA-499]
Source tissue: culture condition:citrate-grown cell [Nocardioides sp., Paenarthrobacter nicotinovorans]; culture condition:nicotinic acid-grown cell [Nocardioides sp., Paenarthrobacter nicotinovorans]
Names used: NDH [Nocardioides sp., Paenarthrobacter nicotinovorans]; nicotinic acid hydroxylase [Nocardioides sp., Paenarthrobacter nicotinovorans]

Qiu, J.; Ma, Y.; Zhang, J.; Wen, Y.; Liu, W. Cloning of a novel nicotine oxidase gene from Pseudomonas sp. strain HZN6 whose product nonenantioselectively degrades nicotine to pseudooxynicotine (2013), Appl. Environ. Microbiol., 79, 2164-2171.
Organisms: no activity in Escherichia coli strain DH5alpha, no activity in Pseudomonas putida strain KT2440, Pseudomonas sp., Pseudomonas sp. HZN6
Protein: nox (M4T5L3) (gene nox) [Pseudomonas sp., Pseudomonas sp. HZN6]
Natural substrates and products: (S)-nicotine + acceptor + H2O -> pseudooxynicotine + reduced acceptor (via N-methylmyosmine, which then spontaneously hydrolyzes to pseudooxynicotine. The two enantiomers are degraded at approximately the same rate, indicating that NOX does not show chiral selectivity) [Pseudomonas sp., Pseudomonas sp. HZN6]
Substrates and products: (RS)-nicotine + acceptor + H2O -> pseudooxynicotine + reduced acceptor (via N-methylmyosmine, which then spontaneously hydrolyzes to pseudooxynicotine. The two enantiomers are degraded at approximately the same rate, indicating that NOX does not show chiral selectivity) [Pseudomonas sp., Pseudomonas sp. HZN6]
Cofactors: FAD (conserved FAD-binding GXGXXG) [Pseudomonas sp.]
Function: malfunction (a nox disruption mutant of strain HZN6 loses the ability to degrade nicotine, but not pseudooxynicotine) [Pseudomonas sp.]; metabolism (the enzyme is responsible for the first step of nicotine degradation) [Pseudomonas sp.]; the conserved FAD-binding GXGXXG motif and His456 are essential for nicotine degradation activity [Pseudomonas sp.]; physiological function (the enzyme nonenantioselectively degrades nicotine to pseudooxynicotine) [Pseudomonas sp.]
Variants: H456R (site-directed mutagenesis) [Pseudomonas sp.]; construction of the nox deletion mutant strain, that loses the ability to degrade nicotine, but not pseudooxynicotine [Pseudomonas sp.]
Cloning: gene nox, DNA and amino acid sequence deteremination and analysis, recombinant expression from a broad-host-range cloning vector in Escherichia coli strain DH5alpha and Pseudomonas putida strain KT2440, the enzyme is exxpressed in both hosts but only active in Pseudomonas putida [Pseudomonas sp.]

Li, H.; Xie, K.; Yu, W.; Hu, L.; Huang, H.; Xie, H.; Wang, S. Nicotine dehydrogenase complexed with 6-hydroxypseudooxynicotine oxidase involved in the hybrid nicotine-degrading pathway in Agrobacterium tumefaciens S33 (2016), Appl. Environ. Microbiol., 82, 1745-1755 .
Organisms: Agrobacterium tumefaciens, Agrobacterium tumefaciens S33
Substrates and products: (S)-nicotine + 2,6-dichlorophenolindophenol + H2O -> (S)-6-hydroxynicotine + reduced 2,6-dichlorophenolindophenol [Agrobacterium tumefaciens, Agrobacterium tumefaciens S33]
Cofactors: molybdopterin [Agrobacterium tumefaciens]; [2Fe-2S]-center [Agrobacterium tumefaciens]
Metals and ions: Fe2+ (the enzyme contains a [2Fe-2S]-center) [Agrobacterium tumefaciens]
Subunits: heterodimer (1 * 75000 + 1 * 15000, SDS-PAGE) [Agrobacterium tumefaciens]; heterodimer (1 * 82400 + 1 * 17100, calculated from amino acid sequence) [Agrobacterium tumefaciens]
Purification: ammonium sulfate precipitation, phenyl Sepharose column chromatography, DEAE-Sepharose column chromatography, and Superdex 200 gel filtration [Agrobacterium tumefaciens]
Names used: NdhAB [Agrobacterium tumefaciens]

Qiu, J.; Li, N.; Lu, Z.; Yang, Y.; Ma, Y.; Niu, L.; He, J.; Liu, W. Conversion of nornicotine to 6-hydroxy-nornicotine and 6-hydroxy-myosmine by Shinella sp. strain HZN7 (2016), Appl. Microbiol. Biotechnol., 100, 10019-10029 .
Organisms: Shinella sp. HZN7
Protein: A0A0Y0MN26 (large subunit)
Natural substrates and products: nicotine + acceptor + H2O -> 6-hydroxynicotine + reduced acceptor; nornicotine + acceptor + H2O -> 6-hydroxynornicotine + reduced acceptor
Names used: NctA

Yu, W.; Wang, R.; Huang, H.; Xie, H.; Wang, S. Periplasmic nicotine dehydrogenase NdhAB utilizes pseudoazurin as its physiological electron acceptor in Agrobacterium tumefaciens S33 (2017), Appl. Environ. Microbiol., 83, e01050 .
Organisms: Agrobacterium tumefaciens, Agrobacterium tumefaciens S33
Substrates and products: (S)-nicotine + 2,6-dichlorophenolindophenol + H2O -> (S)-6-hydroxynicotine + reduced 2,6-dichlorophenolindophenol [Agrobacterium tumefaciens, Agrobacterium tumefaciens S33]; (S)-nicotine + pseudoazurin + H2O acceptor pseudoazurin is a single-electron carrier and is able to bind a single copper atom while accepting or discharging one electron; products: (S)-6-hydroxynicotine + reduced pseudoazurin [Agrobacterium tumefaciens, Agrobacterium tumefaciens S33]; NAD(P)+, O2, and ferredoxin cannot serve as electron acceptors Agrobacterium tumefaciens ? NAD(P)+, O2, and ferredoxin cannot serve as electron acceptors; products: (not stated) [Agrobacterium tumefaciens S33]
Function: physiological function disruption of the gene encoding pseudoazurin disables nicotine degradation [Agrobacterium tumefaciens]
Localisation: periplasm [Agrobacterium tumefaciens]
Cloning: expression in Escherichia coli [Agrobacterium tumefaciens]
Purification: purifiaction from the periplasmic fraction [Agrobacterium tumefaciens]
Names used: NdhAB [Agrobacterium tumefaciens]
KM (mM): 0.00087 (S)-nicotine cosubstrate 2,6-dichlorophenolindophenol, pH 7, 30°C [Agrobacterium tumefaciens]; 0.00124 2,6-dichlorophenolindophenol pH 7, 30°C [Agrobacterium tumefaciens]; 0.00167 (S)-nicotine cosubstrate pseudoazurin, pH 7, 30°C [Agrobacterium tumefaciens]; 0.00361 pseudoazurin pH 7, 30°C [Agrobacterium tumefaciens]
Specific activity (µmol/min/mg): 22 acceptor 2,6-dichlorophenolindophenol, pH 7, 30°C [Agrobacterium tumefaciens]; 110 acceptor pseudoazurin, pH 7, 30°C [Agrobacterium tumefaciens]
pH Optimum: 7 acceptor pseudoazurin [Agrobacterium tumefaciens]